SynGO synapse annotation of Cacnb1
Organism: Mus musculus
Type: Gene Ontology causal activity model
Rationale: Primary hippocampal neurons were fixed and stained with mouse monoclonal anti-beta1 antibody. anti-beta1 staining could be detected in the soma and dendrites (Fig. 1B). The staining appeared punctate along dendrites (Fig. 1C) and showed partial co-localization with antibody staining for a synaptic marker (synapsin) although the majority of beta1 clusters appeared to be adjacent to synapsin clusters. Object-based colocalization analysis of 24 DIV neurons was also used to support partial overlap of beta1 subunits with synapsin (% of β clusters colocalized with synapsin ± 95% confidence intervals (n): β1, 46 ± 4 (21). Although beta 1 expression in axons is lower than some of the other subunits it can be detected. This data shows that some beta1 is axonal and presynaptic but this is a minority of the protein. Expression of tagged beta1 that provides better resolution shows clear overalap with presynaptic markers (Fig 4) Supplementary Fig 1. Specificity of anti-beta antibodies tested. Dysgenic myotubes were transfected with a V5 epitope containing version of the beta1 subunit. Cells were fixed and stained with antibodies against all 4 subunits but the antibodies did not label non-transfected neighboring cells, or cross-react with cells expressing any of the other beta isoforms (Suppl. Fig. 1C). 21/11/2017 Pim - literal: "Thus, β subunits display an isoform-specific expression in the axonal compartment in that β2, β3, and β4 isoforms are expressed throughout the axon, whereas β1a and β1b are largely excluded from the distal axon and small axonal branches.". Experimental description: Low density cultures of hippocampal neurons from 16.5-day-old embryonic BALB/c mice were used. 21/11/2017 Pim - Overexpression of Ca-channel beta 1a isoform --> rabbit - Overexpression of Ca-channel beta 1b isoform --> rat - Mouse annotation made based on the localization of the endogenous protein. - Reference for overexpressed constructs: "The GenBankTM accession numbers used were as follows: β1a, M25514 (16); β1b X61394 (39); β2a, M80545 (17); β2b, AF423193 (30); β3, NM_012828 (19); and β4b, L02315 (18)."
Gene products: Cacnb1

Annotated activities:
1. activity of Cacnb1 [cell-based assay, immunodetection assay, over expression analysis, wide-field fluorescence microscopy: PMID 19996312]
   occurs in: presynapse (part of hippocampal formation) [PMID 19996312]